Pathway figure: Dimerization between D2R and GHSR1a
Paper: Growth Hormone Secretagogue Receptor Dimers: A New Pharmacological Target,,. Martin Wellman, et al. eNeuro. 2015 Mar-Apr;2(2):ENEURO.0053-14.2015. PMC4596092, F3

Caption: Dimerization between D2R and GHSR1a. Proposed signaling through D2R involves coupling to a Gipathway, which typically does not involve intracellular Ca2+ accumulation from the endoplasmic reticulum. Dimerization with GHSR1a, in the absence of a ghrelin ligand leads to a PLC-dependent accumulation of Ca2+. D2R’s Gβγ subunit acts to stimulate PLC activity, and αi coupling by D2R is also required for Ca2+ accumulation. In contrast, Gαq activity associated with GHSR1a is not required for D2R-induced Ca2+ accumulation. It is believed that the D2R-GHSR1a dimer is responsible for the anorectic effects of D2R agonists such as cabergoline.
